# Orlistat Drug Metabolism Action Pathway (SMP0143506, PW145174)

Organism: Homo sapiens
Category: Drug Action

## Compounds and other labels in the diagram
Orlistat